his-10 (WB:WBGene00001884)
GO-CAM causal activity model. Organism: Caenorhabditis elegans.

Annotated activities:
- his-1 acts in defense response to Gram-negative bacterium [mutant phenotype: PMID 16968778]
- his-1 acts in innate immune response [expression pattern: PMID 16968778]